tripartite motif-containing protein 4
KEGG ortholog K11998
Symbol: TRIM4
EC: 2.3.2.27

Functional classification:
  KEGG Orthology (KO) > Brite Hierarchies > Protein families: genetic information processing > Ubiquitin system
  Enzymes > 2. Transferases > 2.3  Acyltransferases > 2.3.2  Aminoacyltransferases > 2.3.2.27  RING-type E3 ubiquitin transferase
  Ubiquitin system > Ubiquitin ligases (E3) > Single Ring-finger type E3 > TRIM/RBCC proteins

Genes in model organisms:
  Homo sapiens (human): TRIM4

References:
  Li X et al. Unique features of TRIM5alpha among closely related human TRIM family members. Virology 360:419-33 (2007) doi:10.1016/j.virol.2006.10.035
